germacrene A (cpd39852) in ModelSEED biochemistry

formula C15H24, charge 0; SMILES C=C(C)C1C/C=C(\C)CC/C=C(\C)CC1; InChIKey XMRKUJJDDKYUHV-SJRHNVSNSA-N

Synonyms: (1E,4E,7xi)-germacra-1(10),4,11(12)-triene; Germacren A

MetaCyc CPD-8743; ChEBI 36517

Formed in:
- Farnesyldiphosphate => PPi + germacrene A (rxn49685)
- (2Z,6Z)-Farnesyl diphosphate => PPi + germacrene A (rxn56596)